Regulon: OhrR regulon
Species: Bacillus subtilis subsp. subtilis str. 168
Database: RegPrecise 3
Biological process: Peroxide stress response
Effector: tert-Butyl hydroperoxide; Diamide; Cumene hydroperoxide; Hydrogen peroxide
Regulator family: MarR
Regulator locus tag: BSU13150
Regulog: OhrR - Bacillales
Regulator type: Transcription factor
Regulation mode: repressor
Size: 1 genes in 1 operons
Method: comparative genomics reconstruction; positions are relative to the first gene's start codon

Regulated operons:
- ohrA. Sites: TTAATTGTGTACAATTTA at -48 (score 6.5); TTAATTGTATAAAATATA at -33 (score 5.6). Genes: ohrA (BSU13140): Organic hydroperoxide resistance protein.
